Organism: Pseudomonas aeruginosa PAO1
Location: Cytoplasmic Membrane
General function: transmembrane transport, transport
Specific function: transporter activity

Protein: probable sodium:solute symport protein (PA1418)